glucose-1,6-bisphosphate
Mus musculus, Comparative Toxicogenomics Database, MeSH C016473

Effects on cell and tissue processes:
- [sodium arsenite results in increased carbohydrate metabolic process] which results in increased abundance of glucose-1,6-bisphosphate, in Liver (PMID 33933676)
- SQSTM1 protein affects the reaction [[sodium arsenite results in increased carbohydrate metabolic process] which results in increased abundance of glucose-1,6-bisphosphate], in Liver (PMID 33933676)
